Organism: Bacillus halodurans C-125
Source: RegPrecise 3
Regulator type: Transcription factor
Regulation mode: repressor
Size: 2 genes in 1 operons
Method: comparative genomics reconstruction; positions are relative to the first gene's start codon

Regulated operons:
- ldh-lctP. Sites: AATGTGAAATATTTCACAAA at -276 (score 6.2); CATGTGAAATATTTCACAAA at -219 (score 5.7); CATGTGAAAATATTCACAAA at -44 (score 5.1). Genes: ldh (BH3937): L-lactate dehydrogenase (EC 1.1.1.27); lctP (BH3936): L-lactate permease.

Regulon: Rex regulon
Biological process: Energy metabolism
Effector: NADH
Regulator family: Rex
Regulator locus tag: BH0551
Regulog: Rex - Bacillales
